CAAP1
Organism: Homo sapiens
Identifier: Q9H8G2
Protein name: Caspase activity and apoptosis inhibitor 1

Regulation collected from pathway and interaction resources:
- Signalling regulators without a cited paper, each acts on CAAP1: CHEK1 [HPRD, PhosphoSite, iPTMnet, phosphoELM]
- Phosphorylation at Ser203 by CHEK1 [HPRD, PhosphoSite, phosphoELM]

Intercellular roles and location: intracellular